Dorfman-Chanarin syndrome
KEGG disease H00736
Also called: Chanarin-Dorfman syndrome
Category: Inherited metabolic disorder

Chanarin-Dorfman syndrome (CDS), also referred to as neutral-lipid-storage disease with ichthyosis, is a rare autosomal recessive disease of lipid metabolism. Cutaneous finding is congenital, generalized ichthyosis similar to that of non-bullous congenital ichthyosiform erythroderma. Other characteristics include hepatomegaly, sensorineural deafness, mental retardation, and cataracts. Mutations in the CGI-58 gene encoding a protein of the alpha/beta hydrolase domain subfamily are responsible for this disorder.

## Genes
* ABHD5 (abhydrolase domain containing 5, lysophosphatidic acid acyltransferase)

## Pathways
* Regulation of lipolysis in adipocytes (hsa04923)
* Cornified envelope formation (hsa04382)

## Networks
* Cornified envelope formation (nt06545)

## Classification
* Human diseases in ICD-11 classification > 05 Endocrine, nutritional or metabolic diseases > Metabolic disorders > Inborn errors of metabolism > 5C52  Inborn errors of lipid metabolism
* Pathway-based classification of diseases > Cellular processes > nt06545  Cornified envelope formation

## Cross-references
* ICD-11: 5C52.2
* MeSH: C536560
* OMIM: 275630

## References
* Oji V and Traupe H. Ichthyoses: differential diagnosis and molecular genetics. Eur J Dermatol 16:349-59 (2006) PMID:16935789 [description, gene, marker]
* Lefevre C et al. Mutations in CGI-58, the gene encoding a new protein of the esterase/lipase/thioesterase subfamily, in Chanarin-Dorfman syndrome. Am J Hum Genet 69:1002-12 (2001) PMID:11590543 [ABHD5]
